 (BioModels MODEL2408040001): Histidine Metabolism
Organism: an unnamed organism
15 reactions and 17 genes.

1. phosphoribosylpyrophosphate synthetase, EC 2.7.6.1
   ATP + alpha-D-Ribose 5-phosphate <-> H+ + AMP + 5-Phospho-alpha-D-ribose 1-diphosphate  (cytoplasm)
   Genes: SCO0782 or SCO3123

2. ATP phosphoribosyltransferase, EC 2.4.2.17
   ATP + 5-Phospho-alpha-D-ribose 1-diphosphate -> Diphosphate + 1-(5-Phosphoribosyl)-ATP  (cytoplasm)
   Genes: SCO1438

3. phosphoribosyl-ATP pyrophosphatase, EC 3.6.1.31
   H2O + 1-(5-Phosphoribosyl)-ATP -> H+ + Diphosphate + 1-(5-Phosphoribosyl)-AMP  (cytoplasm)
   Genes: SCO1439

4. phosphoribosyl-AMP cyclohydrolase, EC 3.5.4.19
   H2O + 1-(5-Phosphoribosyl)-AMP -> 1-(5-Phosphoribosyl)-5-[(5-phosphoribosylamino)methylideneamino]imidazole-4-carboxamide  (cytoplasm)
   Genes: SCO2044

5. 1-(5-phosphoribosyl)-5-[(5-phosphoribosylamino)methylideneamino)imidazole-4-carboxamide isomerase (irreversible), EC 5.3.1.16
   1-(5-Phosphoribosyl)-5-[(5-phosphoribosylamino)methylideneamino]imidazole-4-carboxamide -> 5-[(5-phospho-1-deoxyribulos-1-ylamino)methylideneamino]-1-(5-phosphoribosyl)imidazole-4-carboxamide  (cytoplasm)
   Genes: SCO2050

6. Imidazole-glycerol-3-phosphate synthase, EC 2.4.2.-, 4.1.3.-, 4.3.2.
   L-Glutamine + 5-[(5-phospho-1-deoxyribulos-1-ylamino)methylideneamino]-1-(5-phosphoribosyl)imidazole-4-carboxamide -> H+ + L-Glutamate + 5-Amino-1-(5-Phospho-D-ribosyl)imidazole-4-carboxamide + D-erythro-1-(Imidazol-4-yl)glycerol 3-phosphate  (cytoplasm)
   Genes: SCO2048 and SCO2051

7. imidazoleglycerol-phosphate dehydratase, EC 4.2.1.19
   D-erythro-1-(Imidazol-4-yl)glycerol 3-phosphate -> H2O + 3-(Imidazol-4-yl)-2-oxopropyl phosphate  (cytoplasm)
   Genes: SCO2052

8. histidinol-phosphate transaminase, EC 2.6.1.9
   L-Glutamate + 3-(Imidazol-4-yl)-2-oxopropyl phosphate -> 2-Oxoglutarate + L-Histidinol phosphate  (cytoplasm)
   Genes: SCO1859 or SCO2053 or SCO3944

9. histidinol-phosphatase, EC 3.1.3.15
   H2O + L-Histidinol phosphate -> Phosphate + L-Histidinol  (cytoplasm)
   Genes: SCO5208

10. histidinol dehydrogenase, EC 1.1.1.23
   H2O + 2 Nicotinamide adenine dinucleotide + L-Histidinol -> 3 H+ + 2 Nicotinamide adenine dinucleotide - reduced + L-Histidine  (cytoplasm)
   Genes: SCO2054

11. histidase, EC 4.3.1.3
   L-Histidine -> Ammonium + Urocanate  (cytoplasm)
   Genes: SCO4932

12. urocanase, EC 4.2.1.49
   H2O + Urocanate -> 4-Imidazolone-5-propanoate  (cytoplasm)
   Genes: SCO3073

13. imidazolonepropionase, EC 3.5.2.7
   H2O + 4-Imidazolone-5-propanoate -> H+ + N-Formimidoyl-L-glutamate  (cytoplasm)
   Genes: SCO3070

14. formimidoylglutamase, EC 3.5.3.8
   H+ + H2O + N-Formimidoyl-L-glutamate -> L-Glutamate + Formamide  (cytoplasm)

15. formamidase, EC 3.5.1.49
   H2O + Formamide -> Ammonium + Formate  (cytoplasm)

Genes: SCO1438, SCO4932, SCO2054, SCO5208, SCO1859, SCO2053, SCO3944, SCO2048, SCO2051, SCO2052, SCO3070, SCO2044, SCO1439, SCO2050, SCO0782, SCO3123, SCO3073